CTP biosynthesis via de novo pathway in Pyrococcus horikoshii (strain ATCC 700860 / DSM 12428 / JCM 9974 / NBRC 100139 / OT-3)

Class: Pyrimidine metabolism

Sub-pathway: UDP from UMP (UMPK route)
Step 1 of 1: Uridylate kinase, gene pyrH (PH1408), UniProt O50116, EC 2.7.4.22
  UMP + ATP = UDP + ADP [RHEA:24400]
  Regulation: Inhibited by UTP.
  Location: Cytoplasm
  Evidence for the pathway: by sequence model

Sub-pathway: CTP from UDP
Step 2 of 2: CTP synthase, gene pyrG (PH1792), UniProt O59456, EC 6.3.4.2
  UTP + L-glutamine + ATP + H2O = CTP + L-glutamate + ADP + phosphate + 2 H(+) [RHEA:26426]
  L-glutamine + H2O = L-glutamate + NH4(+) [RHEA:15889]
  UTP + NH4(+) + ATP = CTP + ADP + phosphate + 2 H(+) [RHEA:16597]
  Regulation: Allosterically activated by GTP, when glutamine is the substrate; GTP has no effect on the reaction when ammonia is the substrate. The allosteric effector GTP functions by stabilizing the protein conformation that binds the tetrahedral intermediate(s) formed during glutamine hydrolysis. Inhibited by the product CTP, via allosteric rather than competitive inhibition.
  Function: Catalyzes the ATP-dependent amination of UTP to CTP with either L-glutamine or ammonia as the source of nitrogen. Regulates intracellular CTP levels through interactions with the four ribonucleotide triphosphates.
  Evidence for the pathway: by sequence model
